Organism: Homo sapiens

Regulation collected from pathway and interaction resources:
RFX3 (Transcription factor RFX3) activates [this gene product] [SIGNOR; PMID 23822649]
[this gene product] ([this gene product]) induces transcription of [this gene product] [ExTRI, NTNU.Curated; PMID 18723525, 21504905]
DLX2 (Homeobox protein DLX-2) induces transcription of [this gene product] [ExTRI, NTNU.Curated; PMID 21504905]
LEF1 (Lymphoid enhancer-binding factor 1) induces transcription of [this gene product] [ExTRI, NTNU.Curated; PMID 18723525]
MYB (Transcriptional activator Myb) induces transcription of [this gene product] [ExTRI, NTNU.Curated; PMID 24048590]
PITX2 (Pituitary homeobox 2) induces transcription of [this gene product] [ExTRI, NTNU.Curated, Pavlidis2021; PMID 18723525]
SOX2 (Transcription factor SOX-2) induces transcription of [this gene product] [TFactS; PMID 20011520]
hsa-miR-200a-3p targets the mRNA of [this gene product] [miRTarBase; PMID 32711573]
Binding partners, no direction known: RFX2 [HINT, HuRI, IntAct; PMID 33961781, 32296183]

Intercellular roles and location: intracellular

Target: FOXJ1
Identifier: Q92949
Protein name: Forkhead box protein J1